Text mining of the figure suggests these Homo sapiens genes: PSD, NSF, PDK1, EIF4E, ELF3

Caption: Proposed role of aPKCs in synaptic plasticity: At most CNS synapses, strong synaptic input leads to an activation of PI3K signaling and PDK1 activation thereby (1) thereby leading to mTORC1 activation. Engagement of the mTORC1 pathway leads to an increase in translation at or near synaptic sites (2). Because aPKCs mRNAs localize to dendritic and/or synaptic sites, this mTORC1 activation is capable of stimulating nascent synthesis of aPKCs, especially PKMζ (3). Because PDK1 is also activated, this strong synaptic input is linked to increased synthesis and phosphorylation of aPKCs. This enhancement of aPKC number and/or activity at synaptic sites is then linked to increased trafficking of AMPARs to the postsynaptic density (PSD), thereby promoting LTP maintenance.
Paper: ZIPping to pain relief: the role (or not) of PKMζ in chronic pain. Theodore J Price, et al. Mol Pain. 2013;9:6-6. PMC3621284, Figure 2
Pathway figure: Proposed role of aPKCs in synaptic plasticity: At most CNS synapses, strong synaptic input leads to an activation of PI3K signaling and PDK1 activation thereby (1) thereby leading to mTORC1 activation
